1,4-dihydroxy-2-naphthoate biosynthesis in Corynebacterium efficiens (strain DSM 44549 / YS-314 / AJ 12310 / JCM 11189 / NBRC 100395)

Class: Quinol/quinone metabolism

Sub-pathway: 1,4-dihydroxy-2-naphthoate from chorismate
Step 2 of 7: 2-succinyl-5-enolpyruvyl-6-hydroxy-3-cyclohexene-1-carboxylate synthase, gene menD (CE0478), UniProt Q8FSB6, EC 2.2.1.9
  isochorismate + 2-oxoglutarate + H(+) = 5-enolpyruvoyl-6-hydroxy-2-succinyl-cyclohex-3-ene-1-carboxylate + CO2 [RHEA:25593]
  Cofactors: Mg(2+), Mn(2+), thiamine diphosphate
  Evidence for the pathway: by sequence model
